Risperidone
organism not stated, Comparative Toxicogenomics Database, MeSH D018967

Risperidone binds to protein:
- DRD1, DRD3, DRD4 (PMID 7520908)

Risperidone results in decreased expression of mRNA:
- CHGA, CHGB (PMID 10869885)

Risperidone results in decreased activity of protein:
- DRD2 (PMID 7508675)

Interactions in context:
- CYP2D6 protein results in increased metabolism of Risperidone (PMID 12775973)
- Risperidone binds to and results in decreased activity of DRD2 protein (PMID 16716128)
